Relations of Homo sapiens MRRF in Comparative Toxicogenomics Database, through Pathway Commons
This database curates links between chemicals and genes. Its gene-to-gene pairs are inferred by rule, often only because both genes are linked to the same chemical, so the cited papers may not show a direct effect.

MRRF has its expression controlled by NOG [PMID 27188386].
MRRF has its state changed by AQP7 [PMID 11972053, 32406909]; AQP9 [PMID 11972053, 19341753, 32406909]; AS3MT [PMID 28537708, 32406909]; CTSL [PMID 23968587, 32406909]; GSTO1 [PMID 16930657, 32406909]; PNP [PMID 12928150, 19248796, 32406909]; SLCO1B1 [PMID 16479312, 32406909].
MRRF is affected by Bisphenol B [PMID 34186270]; CGP 52608 [PMID 28238834]; N(alpha)-methyl-L-tryptophan [PMID 31054353]; acrolein [PMID 32699268]; aflatoxin B1 [PMID 27153756]; all-trans-retinoic acid [PMID 23724009, 33167477]; alpha-pinene [PMID 32699268]; arsenite(3-) [PMID 32406909]; atrazine [PMID 22378314]; bisphenol A [PMID 34186270]; caffeic acid [PMID 19442820]; dorsomorphin [PMID 27188386]; formaldehyde [PMID 23649840]; hydralazine [PMID 17183730]; ozone [PMID 32699268]; sodium arsenite [PMID 28595984]; thapsigargin [PMID 22378314]; tunicamycin [PMID 22378314]; valproic acid [PMID 17183730, 26272509, 27188386, 29154799]; volatile organic compound [PMID 32699268]; vorinostat [PMID 27188386].
MRRF is in a complex with G3BP1; RORA.